RIPK2: innate immunity interactions
Curated in InnateDB. Organism: Homo sapiens.

- NOD1 physically associates with RIPK2 (physical association). coimmunoprecipitation, epithelial cell, embryonic kidney cell line, PMID 24958724